MNXR157782: Metabolism (Formation/Degradation) of GlnHisHis

Reaction: 2 L-histidine (MNXM1107769) + L-glutamine (MNXM37) = Glutaminyl-Histidyl-Histidine (MNXM744706) + 2 H2O (WATER)
Mass and charge balanced.
Compounds:
- L-histidine (MNXM1107769; chebi:57595), C6H9N3O2, charge 0, SMILES [NH3+][C@@H](CC1=CNC=N1)C(=O)[O-]
- L-glutamine (MNXM37; chebi:58359), C5H10N2O3, charge 0, SMILES NC(=O)CC[C@H]([NH3+])C(=O)[O-]
- Glutaminyl-Histidyl-Histidine (MNXM744706; biggM:glnhishis), C17H24N8O5, charge 0, SMILES NC(=O)CC[C@@H](N)C(=O)N[C@@H](CC1=CNC=N1)C(=O)N[C@H](CC1=CNC=N1)C(=O)O
- H2O (WATER; mnx:WATER), H2O, charge 0, SMILES [H]O[H]

The same reaction in each source database:
- BiGG GLNHISHISr (Metabolism (Formation/Degradation) of GlnHisHis): L-Glutamine + 2 L-Histidine = 2 H2O H2O + Glutaminyl-Histidyl-Histidine
- VMH GLNHISHISr: 2 Water + Glutaminyl-Histidyl-Histidine => L-glutamine + 2 L-histidine
